Caption: Pyruvate carbon flux tugging strategies for increased 2,3-butanediol (2,3-BDO) production and reduced ethanol subgeneration in yeast. a Ethanol and 2,3-BDO biosynthetic pathways in the wild-type yeast S. cerevisiae. Yeast preferentially produces ethanol even under aerobic conditions via the “Crabtree effect”, which remains to be completely elucidated. However, the strong activities of the glycolytic Embden–Meyerhof–Parnas (EMP) pathway and fermentative ethanol biosynthetic pathway in maintaining the redox homeostasis of NADH likely contribute to the Crabtree effect. Wild-type S. cerevisiae produces a small amount of 2,3-BDO via 2-acetolactate synthesized in the mitochondria. b Metabolic engineering strategy to tug the pyruvate carbon flux in yeast. High-activity cytosolic (or mitochondrial) acetolactate synthase (ALS) is required for increased 2,3-BDO production and reduced ethanol subgeneration. c A pyruvate decarboxylase (PDC)-deficient yeast (PDCΔ) strain (containing the MTH1-ΔT allele and subjected to laboratory evolution) was used to further ensure tugging of the pyruvate carbon flux and secure higher 2,3-BDO production. Acetolactate decarboxylase (ALDC) and butanediol dehydrogenase (BDH) were additionally (over)expressed to avoid clogging the carbon flux toward 2,3-BDO biosynthesis. d Applications of 2,3-BDO and its derivatives. 2,3-BDO can be chemically converted to various chemicals, including synthetic rubbers and fuel additives. G3P glyceraldehyde 3-phosphate, DHAP dihydroxyacetone phosphate, TCA tricarboxylic acid, ADH alcohol dehydrogenase, PDH pyruvate dehydrogenase
Paper: A pyruvate carbon flux tugging strategy for increasing 2,3-butanediol production and reducing ethanol subgeneration in the yeast Saccharomyces cerevisiae. Jun Ishii, et al. Biotechnol Biofuels. 2018;11:180. PMC6020211, Fig. 1
Pathway figure: Pyruvate carbon flux tugging strategies for increased 2,3-butanediol (2,3-BDO) production and reduced ethanol subgeneration in yeast
